Organism: Bos taurus
Type: enzyme
General function: Energy production and conversion
Specific function: Core subunit of the mitochondrial membrane respiratory chain NADH dehydrogenase (Complex I) that is believed to belong to the minimal assembly required for catalysis. Complex I functions in the transfer of electrons from NADH to the respiratory chain. The immediate electron acceptor for the enzyme is believed to be ubiquinone.

## Associated metabolites
NAD; Ubiquinol; QH2; NADH; Ubiquinone; Ubiquinol-6

Protein: NADH dehydrogenase subunit 5 (gene ND5, UniProt C5IX89, BMDBP00262)